Organism: Aliarcobacter butzleri (strain RM4018) (Arcobacter butzleri)

Sub-pathway: L-tryptophan from chorismate
Step 4 of 5: Indole-3-glycerol phosphate synthase, gene trpC (Abu_0850), UniProt A8ET36, EC 4.1.1.48
  1-(2-carboxyphenylamino)-1-deoxy-D-ribulose 5-phosphate + H(+) = (1S,2R)-1-C-(indol-3-yl)glycerol 3-phosphate + CO2 + H2O [RHEA:23476]
  Evidence for the pathway: by sequence model

Pathway: L-tryptophan biosynthesis (amino-acid biosynthesis) in Aliarcobacter butzleri (strain RM4018) (Arcobacter butzleri).
